Organism: Pseudomonas aeruginosa PAO1
Source: Abasy Atlas

Targets (1):
- PA2384, hypothetical protein: strong evidence

Regulon: PA2050 regulon
Regulator gene: RNA polymerase sigma factor
